MNXR206615: reaction in the MetaNetX namespace

Reaction: uroporphyrinogen III (MNXM414) = uroporphyrin III (MNXM739177)
Not balanced or not checked.
Compounds:
- uroporphyrinogen III (MNXM414; chebi:57308), C40H36N4O16, charge -8, SMILES O=C([O-])CCC1=C2CC3=C(CCC(=O)[O-])C(CC(=O)[O-])=C(CC4=C(CC(=O)[O-])C(CCC(=O)[O-])=C(CC5=C(CC(=O)[O-])C(CCC(=O)[O-])=C(CC(=C1CC(=O)[O-])N2)N5)N4)N3
- uroporphyrin III (MNXM739177; chebi:15436), C40H38N4O16, charge 0, SMILES O=C(O)CCC1=C2/C=C3\N=C(/C=C4\N/C(=C\C5=N/C(=C\C(=C1CC(=O)O)N2)C(CC(=O)O)=C5CCC(=O)O)C(CCC(=O)O)=C4CC(=O)O)C(CCC(=O)O)=C3CC(=O)O

The same reaction in each source database:
- VMH RE3053C: Uroporphyrinogen III => 6 h + Uroporphyrin III
